The mechanism through which CTRE inhibits MGO-induced tubular cell inflammation and oxidative stress by upregulating the Nrf2-antioxidant enzyme pathway and downregulating the PKCB/NOX4 signaling
Cudrania tricuspidata Root Extract Prevents Methylglyoxal-Induced Inflammation and Oxidative Stress via Regulation of the PKC-NOX4 Pathway in Human Kidney Cells. Donghee Kim, et al. Oxid Med Cell Longev. 2021;2021:5511881. PMC8026309, F6

Schematic of the mechanism through which CTRE inhibits MGO-induced tubular cell inflammation and oxidative stress by upregulating the Nrf2-antioxidant enzyme pathway and downregulating the PKCβ/NOX4 signaling. CTRE: Cudrania tricuspidata root extract; MGO: methylglyoxal; NOX4: NADPH oxidase 4; MAPKs: mitogen-activated protein kinases; GLO1: glyoxalase 1; CAT: catalase; GCLC: glutamate-cysteine ligase catalytic subunit; HO-1: heme oxygenase-1; GPX: glutathione peroxidase; NQO1: NAD(P)H quinone dehydrogenase; PKCβ: protein kinase C beta isoform; ROS: reactive oxygen species; Nrf2: nuclear factor (erythroid-derived 2)-like 2; IL-1β: interleukin-1β; IL-6: interleukin-6; TNFα: tumor necrosis factor α.

Possible Homo sapiens genes, matched automatically to the figure's text: NOX4, GCLC, CAT, NQO1, GLO1, TNF, IL16
Possible Mus musculus genes, matched automatically to the figure's text: Nox4, Gclc, Cat, Nqo1, Glo1, Tnf, Il16
